Compound: N-Ethylpentylone
KEGG compound C22710
Also called: 2-Ethylamino-1-(3,4-methylenedioxyphenyl)pentan-1-one; Ephylone

## Properties
- Formula: C14H19NO3
- Exact mass: 249.1365
- Mol weight: 249.31

## Classification
- Narcotics and psychotropics in Japan [br08308.html] > Narcotics by Cabinet Order Article 1 (163 substances)

## Cross-references
- CAS: 727641-67-0
- PubChem: 497620065
